Ptrh1 (MGI:MGI:1913779)
Organism: Mus musculus
Type: Gene Ontology causal activity model

Other statements:
- Ptrh1 (located in mitochondrion) [PMID 18614015]